Organism: Escherichia coli K-12 MG1655
Source: RegulonDB 14.5
Location: 1511654-1517002, forward strand
Promoter sequences: the transcription start is the capital letter

Genes in order:
1. ydcS (b1440): putative ABC transporter periplasmic binding protein / polyhydroxybutyrate synthase
2. ydcT (b1441): putative ABC transporter ATP-binding protein YdcT
3. ydcU (b1442): putative ABC transporter membrane subunit YdcU
4. ydcV (b1443): putative ABC transporter membrane subunit YdcV
5. patD (b1444): γ-aminobutyraldehyde dehydrogenase

Transcription units:
- patD. Weak evidence.
- ydcS, ydcT, ydcU, ydcV, patD; activated by Nac. Weak evidence, PMID 36685725.
- ydcS, ydcT, ydcU, ydcV, patD, from promoter ydcSp1 (sigma38), start -55 from ydcS, sequence gaataaattttctcaggggcgaaggtgtgcctgcaagccgccgtctatggttaaacaaggAgatatttttacggcacggcg; activated by Nac. Weak evidence, PMID 11121068, 23531166.

Operon: ydcSTUV-patD
